Tetrahydrofolate interconversion in Neisseria meningitidis serogroup A / serotype 4A (strain DSM 15465 / Z2491)

Class: One-carbon metabolism

Member: Formate--tetrahydrofolate ligase, gene fhs (NMA0617), UniProt Q9JVY8, EC 6.3.4.3
  (6S)-5,6,7,8-tetrahydrofolate + formate + ATP = (6R)-10-formyltetrahydrofolate + ADP + phosphate [RHEA:20221]
  Evidence for the pathway: by sequence model
Member: Bifunctional protein FolD, gene folD (NMA0354), UniProt Q9JWI9, EC 1.5.1.5, 3.5.4.9
  (6R)-5,10-methylene-5,6,7,8-tetrahydrofolate + NADP(+) = (6R)-5,10-methenyltetrahydrofolate + NADPH [RHEA:22812]
  (6R)-5,10-methenyltetrahydrofolate + H2O = (6R)-10-formyltetrahydrofolate + H(+) [RHEA:23700]
  Evidence for the pathway: by sequence model
Member: Serine hydroxymethyltransferase, gene glyA (NMA1254), UniProt Q9XAY7, EC 2.1.2.1
  (6R)-5,10-methylene-5,6,7,8-tetrahydrofolate + glycine + H2O = (6S)-5,6,7,8-tetrahydrofolate + L-serine [RHEA:15481]
  Cofactors: pyridoxal 5'-phosphate
  Location: Cytoplasm
  Evidence for the pathway: by sequence model
